Regulon: HexR regulon
Organism: Escherichia coli str. K-12 substr. MG1655
Source: RegPrecise 3
Regulator type: Transcription factor
Regulation mode: repressor
Size: 3 genes in 3 operons
Method: comparative genomics reconstruction; positions are relative to the first gene's start codon
Biological process: Central carbohydrate metabolism
Effector: 2-keto-3-deoxy-6-phosphogluconate
Regulator family: RpiR
Regulator locus tag: b1853
Regulog: HexR - Enterobacteriales

Regulated operons:
- zwf. Site: CCGTAAGAAAATTACAA at -64 (score 5.4). Genes: zwf (b1852): Glucose-6-phosphate 1-dehydrogenase (EC 1.1.1.49).
- hexR. Site: TTGTAATTTTCTTACGG at -290 (score 5.4). Genes: hexR (b1853): Central carbohydrate metabolism transcription regulator HexR, RpiR family.
- ybfA. Site: GTGTAACTTAATTACAG at -164 (score 5.6). Genes: ybfA (b0699): Putative exported protein.
